AKT-independent PI3K signaling in cancer
PI3K and AKT: Unfaithful Partners in Cancer. Seraina Faes, et al. Int J Mol Sci. 2015 Sep;16(9):21138-21152. PMC4613246, F2

AKT-independent PI3K signaling in cancer. Several AKT-independent mechanisms used by PI3K to promote cancer growth have been described. They include activation of RAC, BTK in B cell malignancies, PDK1/SGK3 and mTORC2/NF-κB; mTORC2/c-Myc. Light gray ovals imply components of the signaling pathway that are not activated or bypassed.

Text mining of the figure suggests these Homo sapiens genes: PDK1, BTK, PTEN, SGK3
